Data on one enzyme class from the literature (BRENDA) (part 2 of 2)
Reaction: hydrogen sulfide + glutathione + a quinone = S-sulfanylglutathione + a quinol

Function (continued):
- physiological function (higher H2S levels inhibit complex IV in the electron transport chain. To prevent respiratory poisoning, a dedicated set of enzymes that make up the mitochondrial sulfide oxidation pathway exists to clear H2S. The committed step in this pathway is catalyzed by sulfide quinone oxidoreductase (SQOR), which couples sulfide oxidation to coenzyme Q10 reduction in the electron transport chain. The SQOR reaction prevents H2S accumulation and generates highly reactive persulfide species as products. These can be further oxidized or can modify cysteine residues in proteins by persulfidation. The human SQOR shows unconventional redox cofactor configuration and substrate promiscuity leading to sulfide clearance and potentially expand the signaling potential of H2S. SQOR is a mitochondrial inner membrane-anchored flavoenzyme that is poised to play a critical role in H2S-based signaling while also serving as a guardian of the electron transfer chain against H2S poisoning. Interplay of sulfide and butyrate oxidation. The activities of SQOR and ACADS both drive electrons into the mitochondrial Q pool, which restricts the capacity for sulfide oxidation during acute H2S exposure. As a countermeasure, SQOR can catalyze the formation of CoA-SSH, a tightbinding inhibitor of ACADs. Inhibition of ACADS by CoA-SSH relieves competition for the Q pool to prioritize sulfide oxidation. The promiscuity of SQOR can be traced to the large electropositive entrance to the active site that accommodates a range of substrates and has the potential to generate a variety of low-molecular-weight persulfides. The production of CoA-SSH, long known as a tight binding inhibitor of ACADS, has been traced to the relaxed substrate specificity of SQOR and can prioritize sulfide over butyrate oxidation during acute colonic exposure to H2S. It is yet not known whether other persulfides are produced via SQOR in a tissue-specific manner and in response to intra- or extracellular triggers. SQOR was proposed to play a role in proteostasis overview); Homo sapiens [Landry 2021]
- physiological function (hydrogen sulfide (H2S) is a potent signalling molecule that activates diverse cardioprotective pathways by posttranslational modification (persulfidation) of cysteine residues in upstream protein targets. Heart failure patients with reduced ejection fraction (HFrEF) exhibit low levels of H2S. Sulfide:quinone oxidoreductase (SQOR) catalyses the first irreversible step in the metabolism of H2S and plays a key role in regulating H2S-mediated signalling); Homo sapiens [Jackson 2022]
- physiological function (hydrogen sulfide (H2S) is a potent signalling molecule that activates diverse cardioprotective pathways by posttranslational modification (persulfidation) of cysteine residues in upstream protein targets. Sulfide:quinone oxidoreductase (SQOR) catalyses the first irreversible step in the metabolism of H2S and plays a key role in regulating H2S-mediated signalling); Rattus norvegicus, Mus musculus [Jackson 2022]
- physiological function (hydrogen sulfide (H2S) is a signaling molecule that exerts physiological effects in the cardiovascular, central nervous, and gastrointestinal systems. At higher concentrations, H2S can act as a respiratory poison that blocks the electron transport chain by inhibiting complex IV. Due to the dual effects of H2S, its levels must be strictly regulated. The accumulation of toxic concentrations of H2S is prevented by its oxidation to thiosulfate and sulfate via the mitochondrial sulfide oxidation pathway. The first and committed step in this pathway is catalyzed by sulfide quinone oxidoreductase (SQOR), an inner mitochondrial membrane-anchored flavoprotein. SQOR catalyzes coupling of H2S oxidation to coenzyme Q reduction. It transfers the oxidized sulfane sulfur to a small molecule acceptor, which is predicted to be glutathione (GSH) under physiological conditions); Homo sapiens [Landry 2020]
- physiological function (the catalytic promiscuity of human sulfide quinone oxidoreductase supports formation of CoA-persulfide, a known inhibitor of short-chain fatty acid oxidation in colonocytes, analysis of several enzyme crystal structures shows a different mechanism for sulfide oxidation, which is catalyzed by an active site cysteine trisulfide. Identification of CoA as an additional sulfur acceptor for human SQR, its generation in situ leads to formation of the inhibitory CoA-SS- to FAD charge-transfer complex in human ACADS (short-chain specific acyl-CoA dehydrogenase)); Homo sapiens [Landry 2019]

Expression:
- up-regulated (enzyme expression increases significantly at 12 h in 0.05 mM sulfide and 6 h in 0.15 mM sulfide and then continues to increase with time); Urechis unicinctus [Ma 2012]
- up-regulated (enzyme expression is induced by 0.15 mM sulfide. In the gill, the expression level of ScSQR increases significantly and shows a time-dependent pattern. In addition, under sulfide stress, the expression level of the gill is higher than that of liver, overview); Sinonovacula constricta [Shen 2020]

Localisation:
- mitochondrial inner membrane (membrane-anchored); Homo sapiens [Landry 2020]
- mitochondrial inner membrane (mitochondrial inner membrane-anchored enzyme); Homo sapiens [Landry 2021]
- mitochondrial membrane; Homo sapiens [Jackson 2015, Jackson 2012]
- mitochondrial membrane (integral membrane protein, the two C-terminal helices lie in the plane of the mitochondrial membrane, with their hydrophobic faces communicating with the membrane interior. This monotopic mode of association allows the enzyme to gain access to its hydrophobic electron acceptor, CoQ); Homo sapiens [Jackson 2019]
- mitochondrion; Rattus norvegicus, Arenicola marina, Schizosaccharomyces pombe, Homo sapiens, Urechis unicinctus, Mus musculus [Hildebrandt 2008, Vande Weghe 1999, Libiad 2014, Ma 2011, Ma 2012, Jackson 2022, Landry 2019]
- mitochondrion (ScSQR is located only in the mitochondria, no signal peptide is found); Sinonovacula constricta [Shen 2020]

Source tissue:
- anal sac; Urechis unicinctus [Ma 2011]
- aorta; Homo sapiens, Mus musculus [Jackson 2022]
- body wall; Urechis unicinctus [Ma 2011, Ma 2012]
- cardiac muscle fiber (ventricular); Rattus norvegicus [Jackson 2022]
- coelomic fluid; Urechis unicinctus [Ma 2011]
- epithelium; Urechis unicinctus [Ma 2011]
- gill; Sinonovacula constricta [Shen 2020]
- H9c2 cell; Rattus norvegicus [Jackson 2022]
- heart; Homo sapiens, Rattus norvegicus, Mus musculus [Jackson 2022]
- hindgut; Urechis unicinctus [Ma 2011, Ma 2012]
- liver; Rattus norvegicus, Sinonovacula constricta [Hildebrandt 2008, Shen 2020]
- midgut (highest expression); Urechis unicinctus [Ma 2011]

Post-translational modification:
- glycoprotein; Urechis unicinctus [Ma 2011]
- glycoprotein (three putative glycosylation sites (NNTV, NISY, NTSL) are predicted); Sinonovacula constricta [Shen 2020]

Variants:
- a patient is homozygous for a single base pair deletion (c446delT) in the SQOR gene, predicted to lead to mRNA degradation or production of nonfunctional enzyme due to the resulting frameshift, SQOR is not detected in fibroblasts carrying the deletion mutation; Homo sapiens [Landry 2021]
- E213K (naturally occuring mutation the mutation affects a residue that is remote from the active site, but predicted to disrupt hydrogen bonding with neighboring arginine residues. The mutation leads to greatly diminished SQOR levels in tissues expressing the E213K mutation); Homo sapiens [Landry 2021]

Subunits:
- human SQOR comprises two tandem Rossmann fold domains and a C-terminal domain containing two helices (denoted the C-terminal and penultimate C-terminal helices). FAD is noncovalently bound in an extended conformation and is in the oxidized state. The first Rossmann fold starts near the N-terminus and binds the ADP portion of FAD. The second Rossmann fold is closer to the isoalloxazine ring of FAD but is mostly positioned at least 10 A away from the flavin ring with one notable exception. SQOR quaternary structure, detailed overview; Homo sapiens [Jackson 2019]
- x * 48000, SDS-PAGE; Homo sapiens [Libiad 2014]
- x * 50000, SDS-PAGE; Homo sapiens, Urechis unicinctus [Landry 2017, Ma 2011]
- x * 50500, calculated from amino acid sequence; Urechis unicinctus [Ma 2011]
- x * 56000, recombinant His-tagged enzyme SDS-PAGE; Sinonovacula constricta [Shen 2020]

pH optimum:
- 8 (assay at); Homo sapiens [Landry 2020]
- 8.5; Urechis unicinctus [Ma 2011]

pH range:
- 8-9 (more than 70% activity between pH 8.0 and 9.0); Urechis unicinctus [Ma 2011]

Temperature optimum:
- 25 °C (assay at); Homo sapiens [Landry 2020]
- 37 °C; Urechis unicinctus [Ma 2011]

Temperature range:
- 27-42 °C (more than 60% activity between 27 and 42°C); Urechis unicinctus [Ma 2011]

pI:
- 9 (calculated from amino acid sequence); Urechis unicinctus [Ma 2011]

Stability:
- cyanolysis of the bridging sulfur decreases enzyme SQOR protein stability; Homo sapiens [Landry 2020]

Crystal structure:
- purified selenomethionine-substituted and native enzyme, X-ray diffraction structure determination analysis at 2.59 and 2.99 A resolution, respectively, the SeMet and native structures are essentially identical; Homo sapiens [Jackson 2019]
- purified SQOR-CoQ1 complexed with cyanide, hanging drop vapor diffusion method, mixing of 17.4 mg/ml solubilized human SQOR in 50 mM Tris-HCl, pH 8.0, 300 mM NaCl, 0.05% w/v n-dodecyl beta-D-maltoside, and 5 mM CoQ1 (in 100% DMSO), with reservoir solution composed of 200 mM ammonium tartrate dibasic, pH 6.6, and 20% w/v PEG 3350, yielding a final CoQ1 concentration of 2.5 mM, in a 1:1 ratio, at 20°C, soaking of crystals with 10 mM potassium cyanide solution for 45 min, X-ray diffraction structure determination analysis at 2.25 A resolution, molecular replacement using a SQOR-CoQ1 structure (PDB ID 6OIB) as a search model, structure modeling; Homo sapiens [Landry 2020]
- purified SQR in the absence and presence of CoQ1, a soluble CoQ10 analogue, and with/without sulfite or sulfide, X-ray diffraction structure determination and analysis at 2.0-2.8 A resolution. Soaking SQR-CoQ1 crystals with sodium sulfide provided evidence for in crystallo catalysis and captures CoQ1 exiting a long hydrophobic channel leading from FAD to the putative membrane-facing surface of SQR; Homo sapiens [Landry 2019]

Cloning:
- expressed in Escherichia coli BL21(DE3) cells; Homo sapiens, Urechis unicinctus [Landry 2017, Jackson 2012, Libiad 2014, Ma 2011]
- expressed in Escherichia coli XL1-Blue cells; Schizosaccharomyces pombe [Vande Weghe 1999]
- gene sqr, DNA and amino acid sequence determination and analysis, sequence comparisons, quantitative real-time RT-PCR expression analysis, recombinant expression of N- and C-terminally His-tagged enzyme in Escherichia coli strain BL21 in inclusion bodies; Sinonovacula constricta [Shen 2020]

Purification:
- Ni-NTA agarose column chromatography and Mono Q column chromatography; Homo sapiens [Libiad 2014]
- Ni-NTA column chromatography; Urechis unicinctus [Ma 2011]
- nickel chelate resin column chromatography and DEAE-Sephadex gel filtration; Schizosaccharomyces pombe [Vande Weghe 1999]
- recombinant His-tagged enzyme from Escherichia coli strain BL21 by nickel affinity chromatography from inclusion bodies. Native enzyme partially from gills by purification of mitochondria; Sinonovacula constricta [Shen 2020]
- Resource Q column chromatography, Source S column chromatography, and Superdex 75 gel filtration; Rattus norvegicus, Arenicola marina [Hildebrandt 2008]

Application:
- drug development (the coenzyme Q-binding pocket in human SQOR is a druggable target, potential of SQOR inhibitors to provide a therapeutic approach for the treatment of heart failure patients with reduced ejection fraction (HFrEF)); Homo sapiens, Mus musculus [Jackson 2022]
- drug development (the enzyme is a target for structure-based drug design); Homo sapiens [Jackson 2019]

Enzyme: EC 1.8.5.8: eukaryotic sulfide quinone oxidoreductase.
Names used:
- glutathione:CoQ reductase; Homo sapiens [Augustyn 2017]
- HMT2; Schizosaccharomyces pombe [Vande Weghe 1999]
- ScSQR; Sinonovacula constricta [Shen 2020]
- SQOR; Homo sapiens, Rattus norvegicus, Mus musculus [Jackson 2015, Jackson 2012, Augustyn 2017, Jackson 2022, Landry 2021, Landry 2020, Jackson 2019]
- SQR; Homo sapiens, Rattus norvegicus, Arenicola marina, Urechis unicinctus, Sinonovacula constricta [Landry 2017, Hildebrandt 2008, Libiad 2014, Ma 2011, Ma 2012, Landry 2019, Shen 2020]
- sulfide : quinone oxidoreductase; Rattus norvegicus, Arenicola marina [Hildebrandt 2008]
- sulfide quinone oxidoreductase; Homo sapiens [Landry 2017, Libiad 2014, Landry 2019, Landry 2021, Landry 2020]
- sulfide:quinone oxidoreductase; Homo sapiens, Schizosaccharomyces pombe, Urechis unicinctus, Rattus norvegicus, Mus musculus, Sinonovacula constricta [Jackson 2015, Jackson 2012, Augustyn 2017, Vande Weghe 1999, Ma 2011, Ma 2012, Jackson 2022, Shen 2020, Jackson 2019]

References:
[Landry 2017] Landry, A.; Ballou, D.; Banerjee, R. H2S oxidation by nanodisc-embedded human sulfide quinone oxidoreductase (2017), J. Biol. Chem., 292, 11641-11649 .
[Jackson 2015] Jackson, M.R.; Melideo, S.L.; Jorns, M.S. Role of human sulfide quinone oxidoreductase in H2S metabolism (2015), Methods Enzymol., 554, 255-270 .
[Jackson 2012] Jackson, M.; Melideo, S.; Jorns, M. Human sulfide quinone oxidoreductase catalyzes the first step in hydrogen sulfide metabolism and produces a sulfane sulfur metabolite (2012), Biochemistry, 51, 6804-6815 .
[Augustyn 2017] Augustyn, K.; Jackson, M.; Jorns, M. Use of tissue metabolite analysis and enzyme kinetics to discriminate between alternate pathways for hydrogen sulfide metabolism (2017), Biochemistry, 56, 986-996 .
[Hildebrandt 2008] Hildebrandt, T.; Grieshaber, M. Three enzymatic activities catalyze the oxidation of sulfide to thiosulfate in mammalian and invertebrate mitochondria (2008), FEBS J., 275, 3352-3361 .
[Vande Weghe 1999] Vande Weghe, J.; Ow, D. A fission yeast gene for mitochondrial sulfide oxidation (1999), J. Biol. Chem., 274, 13250-13257 .
[Libiad 2014] Libiad, M.; Yadav, P.; Vitvitsky, V.; Martinov, M.; Banerjee, R. Organization of the human mitochondrial hydrogen sulfide oxidation pathway (2014), J. Biol. Chem., 289, 30901-30910 .
[Ma 2011] Ma, Y.; Zhang, Z.; Shao, M.; Kang, K.; Tan, Z.; Li, J. Sulfide quinone oxidoreductase from echiuran worm Urechis unicinctus (2011), Mar. Biotechnol., 13, 93-107 .
[Ma 2012] Ma, Y.; Zhang, Z.; Shao, M.; Kang, K.; Shi, X.; Dong, Y.; Li, J. Response of sulfide quinone oxidoreductase to sulfide exposure in the echiuran worm Urechis unicinctus (2012), Mar. Biotechnol., 14, 245-251 .
[Jackson 2022] Jackson, M.R.; Cox, K.D.; Baugh, S.D.P.; Wakeen, L.; Rashad, A.A.; Lam, P.Y.S.; Polyak, B.; Jorns, M.S. Discovery of a first-in-class inhibitor of sulfide quinone oxidoreductase that protects against adverse cardiac remodeling and heart failure (2022), Cardiovasc. Res., 118, 1771-1784 .
[Landry 2019] Landry, A.P.; Moon, S.; Kim, H.; Yadav, P.K.; Guha, A.; Cho, U.S.; Banerjee, R. A catalytic trisulfide in human sulfide quinone oxidoreductase catalyzes coenzyme A persulfide synthesis and inhibits butyrate oxidation (2019), Cell Chem. Biol., 26, 1515-1525.e4 .
[Landry 2021] Landry, A.P.; Ballou, D.P.; Banerjee, R. Hydrogen sulfide oxidation by sulfide quinone oxidoreductase (2021), ChemBioChem, 22, 949-960 .
[Shen 2020] Shen, Y.; Chen, J.; Shen, W.; Chen, C.; Lin, Z.; Li, C. Molecular characterization of a novel sulfide quinone oxidoreductase from the razor clam Sinonovacula constricta and its expression response to sulfide stress (2020), Comp. Biochem. Physiol. B, 239, 110367 .
[Landry 2020] Landry, A.P.; Moon, S.; Bonanata, J.; Cho, U.S.; Coitino, E.L.; Banerjee, R. Dismantling and rebuilding the trisulfide cofactor demonstrates its essential role in human sulfide quinone oxidoreductase (2020), J. Am. Chem. Soc., 142, 14295-14306 .
[Jackson 2019] Jackson, M.R.; Loll, P.J.; Jorns, M.S. X-ray structure of human sulfide quinone oxidoreductase insights into the mechanism of mitochondrial hydrogen sulfide oxidation (2019), Structure, 27, 794-805.e4 .